Curated chemical-gene interactions, Comparative Toxicogenomics Database
Organism: Locusta migratoria

Interactions in context:
- GSTT1 protein results in increased metabolism of the compound (PMID 23505503)

Compound: 4-nitrobenzyl chloride (MeSH C027562)
